Moore2023 - Gloeocapsopsis dulcis model  (BioModels MODEL2303050001): Transport reactions
Organism: Gloeocapsopsis dulcis
130 reactions.
The model assigns no subsystems; reactions are grouped by the KEGG pathway of their KEGG reaction, so a group may be only a fragment of its pathway.

1. maltohexaose transport via ABC system (periplasm)
   H2O [cytosol] + ATP [cytosol] + Maltohexaose [extracellular space] => ADP [cytosol] + Phosphate [cytosol] + H+ [cytosol] + Maltohexaose [cytosol]

2. iron (III) dicitrate transport via ABC system
   H2O [cytosol] + ATP [cytosol] + 2 Citrate [extracellular space] + fe3 [extracellular space] => ADP [cytosol] + Phosphate [cytosol] + H+ [cytosol] + 2 Citrate [cytosol] + fe3 [cytosol]

3. nonpolar-amino-acid-transporting ATPase, EC 3.6.3.22
   H2O [cytosol] + ATP [cytosol] + L-Valine [extracellular space] => ADP [cytosol] + Phosphate [cytosol] + H+ [cytosol] + L-Valine [cytosol]

4. L-valine transport in via proton symport
   L-Valine [extracellular space] + H+ [extracellular space] <=> H+ [cytosol] + L-Valine [cytosol]

5. Gly-Phe ABC transporters, EC 3.A.1.5.-
   H2O [cytosol] + ATP [cytosol] + Gly-Phe [extracellular space] => ADP [cytosol] + Phosphate [cytosol] + H+ [cytosol] + Gly-Phe [cytosol]

6. Dipeptide transport via ABC system (ala-thr), EC 3.A.1.5.-
   H2O [cytosol] + ATP [cytosol] + ala-L-Thr-L [extracellular space] => ADP [cytosol] + Phosphate [cytosol] + H+ [cytosol] + ala-L-Thr-L [cytosol]

7. Xanthine ion-coupled transport, EC 2.A.40.-.-
   H+ [extracellular space] + XAN [extracellular space] <=> H+ [cytosol] + XAN [cytosol]

8. oligopeptide-transporting ATPase, EC 3.6.3.23
   H2O [cytosol] + ATP [cytosol] + ala-L-asp-L [extracellular space] => ADP [cytosol] + Phosphate [cytosol] + H+ [cytosol] + ala-L-asp-L [cytosol]

9. Gly-Leu ABC transporters, EC 3.A.1.5.-
   H2O [cytosol] + ATP [cytosol] + Gly-Leu [extracellular space] => ADP [cytosol] + Phosphate [cytosol] + H+ [cytosol] + Gly-Leu [cytosol]

10. glycine transport in/out via proton symport, EC 2.A.3.1.-
   H+ [extracellular space] + Glycine [extracellular space] <=> Glycine [cytosol] + H+ [cytosol]

11. glycine transport in via sodium symport (periplasm)
   Glycine [extracellular space] + Na+ [extracellular space] <=> Glycine [cytosol] + Na+ [cytosol]

12. L-cysteine reversible transport via proton symport
   H+ [extracellular space] + L-Cysteine [extracellular space] <=> L-Cysteine [cytosol] + H+ [cytosol]

13. PHEt6, EC 2.A.3.1.-
   H+ [extracellular space] + L-Phenylalanine [extracellular space] <=> H+ [cytosol] + L-Phenylalanine [cytosol]

14. CO2 transporter via diffusion
   CO2 [extracellular space] <=> CO2 [cytosol]

15. oligopeptide-transporting ATPase, EC 3.6.3.23
   H2O [cytosol] + ATP [cytosol] + Ala-His [extracellular space] => ADP [cytosol] + Phosphate [cytosol] + H+ [cytosol] + Ala-His [cytosol]

16. Thiamine transporter
   H+ [extracellular space] + Thiamin [extracellular space] <=> Thiamin [cytosol] + H+ [cytosol]

17. GLUt2
   L-Glutamate [extracellular space] + H+ [extracellular space] <=> H+ [cytosol] + L-Glutamate [cytosol]

18. Na+/glutamate symport
   L-Glutamate [extracellular space] + Na+ [extracellular space] <=> L-Glutamate [cytosol] + Na+ [cytosol]

19. Heme transport via ABC system
   H2O [cytosol] + Heme [extracellular space] + ATP [cytosol] <=> H+ [cytosol] + Heme [cytosol] + Phosphate [cytosol] + ADP [cytosol]

20. Branched chain amino acid:H+ symporter (Isoleucine)
   L-Isoleucine [extracellular space] + H+ [extracellular space] <=> H+ [cytosol] + L-Isoleucine [cytosol]

21. Cob(1)alamin transport via ABC system (periplasm), EC 3.6.3.33
   H2O [cytosol] + ATP [cytosol] + Cbl [extracellular space] => ADP [cytosol] + Phosphate [cytosol] + H+ [cytosol] + Cbl [cytosol]

22. oligopeptide-transporting ATPase, EC 3.6.3.23
   H2O [cytosol] + ATP [cytosol] + Gly-Gln [extracellular space] => ADP [cytosol] + Phosphate [cytosol] + H+ [cytosol] + Gly-Gln [cytosol]

23. nitrate transport in via proton symport
   Nitrate [extracellular space] + H+ [extracellular space] => Nitrate [cytosol] + H+ [cytosol]

24. Nitrate reductase (Menaquinol-8) (periplasm)
   2 H+ [cytosol] + Nitrate [cytosol] + Menaquinol 8 [cytosol] => H2O [cytosol] + 2 H+ [extracellular space] + Nitrite [cytosol] + Menaquinone 8 [cytosol]

25. NADH dehydrogenase (menaquinone-8 & 2 protons), EC 1.6.5.3
   NADH [cytosol] + 3 H+ [cytosol] + Menaquinone 8 [cytosol] => NAD [cytosol] + 2 H+ [extracellular space] + Menaquinol 8 [cytosol]

26. Nitrate reductase (Ubiquinol-8) (periplasm), EC 1.7.99.4
   2 H+ [cytosol] + Nitrate [cytosol] + Ubiquinol-8 [cytosol] => H2O [cytosol] + 2 H+ [extracellular space] + Nitrite [cytosol] + Ubiquinone-8 [cytosol]

27. L-methionine reversible transport via proton symport
   H+ [extracellular space] + L-Methionine [extracellular space] <=> L-Methionine [cytosol] + H+ [cytosol]

28. ATP phosphohydrolase (ferric-ion-transporting), EC 3.6.3.30
   H2O [cytosol] + ATP [cytosol] + fe3 [extracellular space] => ADP [cytosol] + Phosphate [cytosol] + H+ [cytosol] + fe3 [cytosol]

29. oligopeptide-transporting ATPase, EC 3.6.3.23
   H2O [cytosol] + ATP [cytosol] + Gly-Met [extracellular space] => ADP [cytosol] + Phosphate [cytosol] + H+ [cytosol] + Gly-Met [cytosol]

30. nonpolar-amino-acid-transporting ATPase, EC 3.6.3.22
   H2O [cytosol] + ATP [cytosol] + L-Leucine [extracellular space] => ADP [cytosol] + Phosphate [cytosol] + H+ [cytosol] + L-Leucine [cytosol]

31. Branched chain amino acid:H+ symporter (Leucine)
   H+ [extracellular space] + L-Leucine [extracellular space] <=> L-Leucine [cytosol] + H+ [cytosol]

32. HISt2
   H+ [extracellular space] + L-Histidine [extracellular space] <=> L-Histidine [cytosol] + H+ [cytosol]

33. Proton sodium antiport
   H+ [cytosol] + Na+ [extracellular space] <=> H+ [extracellular space] + Na+ [cytosol]

34. ATP phosphohydrolase (disaccharide-importing), EC 3.6.3.18
   H2O [cytosol] + ATP [cytosol] + Amylotriose [extracellular space] => ADP [cytosol] + Phosphate [cytosol] + H+ [cytosol] + Amylotriose [cytosol]

35. oligopeptide-transporting ATPase, EC 3.6.3.23
   H2O [cytosol] + ATP [cytosol] + Ala-Gln [extracellular space] => ADP [cytosol] + Phosphate [cytosol] + H+ [cytosol] + Ala-Gln [cytosol]

36. nickel transport via ABC system, EC 3.6.3.24
   H2O [cytosol] + ATP [cytosol] + Ni2+ [extracellular space] => ADP [cytosol] + Phosphate [cytosol] + H+ [cytosol] + Ni2+ [cytosol]

37. cadminum transport out via antiport
   H+ [extracellular space] + K+ [extracellular space] + Cd2+ [cytosol] <=> H+ [cytosol] + K+ [cytosol] + Cd2+ [extracellular space]

38. oligopeptide-transporting ATPase, EC 3.6.3.23
   H2O [cytosol] + ATP [cytosol] + Cys-Gly [extracellular space] => ADP [cytosol] + Phosphate [cytosol] + H+ [cytosol] + Cys-Gly [cytosol]

39. sucrose transport via PEP:Pyr PTS
   Phosphoenolpyruvate [cytosol] + Sucrose [extracellular space] <=> Pyruvate [cytosol] + 6-Phosphosucrose [cytosol]

40. Aspartate-H+ symport
   H+ [extracellular space] + L-Aspartate [extracellular space] <=> L-Aspartate [cytosol] + H+ [cytosol]

41. cytosine transport in via proton symport
   H+ [extracellular space] + Cytosine [extracellular space] <=> H+ [cytosol] + Cytosine [cytosol]

42. Transport of putrescine, extracellular
   Putrescine [extracellular space] + H+ [extracellular space] <=> H+ [cytosol] + Putrescine [cytosol]

43. phosphate ABC transporter permease protein
   PPi [cytosol] + H+ [cytosol] => PPi [extracellular space] + H+ [extracellular space]

44. oligopeptide-transporting ATPase, EC 3.6.3.23
   H2O [cytosol] + ATP [cytosol] + gly-asp-L [extracellular space] => ADP [cytosol] + Phosphate [cytosol] + H+ [cytosol] + gly-asp-L [cytosol]

45. O2 transport via diffusion
   O2 [extracellular space] => O2 [cytosol]

46. Lead (Pb+2) ABC transporter
   H2O [cytosol] + ATP [cytosol] + Pb [cytosol] => ADP [cytosol] + Phosphate [cytosol] + H+ [cytosol] + Pb [extracellular space]

47. ferrichrome transport via ABC system
   H2O [cytosol] + ATP [cytosol] + Ferrichrome [extracellular space] => ADP [cytosol] + Phosphate [cytosol] + H+ [cytosol] + Ferrichrome [cytosol]

48. oligopeptide-transporting ATPase, EC 3.6.3.23
   H2O [cytosol] + ATP [cytosol] + L-alanylglycine [extracellular space] => ADP [cytosol] + Phosphate [cytosol] + H+ [cytosol] + L-alanylglycine [cytosol]

49. thiosulfate transport via ABC system, EC 3.6.3.25
   H2O [cytosol] + ATP [cytosol] + H2S2O3 [extracellular space] => ADP [cytosol] + Phosphate [cytosol] + H+ [cytosol] + H2S2O3 [cytosol]

50. riboflavin transport in via proton symport
   Riboflavin [extracellular space] + H+ [extracellular space] <=> H+ [cytosol] + Riboflavin [cytosol]

51. Pantothenate reversible transport via proton symport
   PAN [extracellular space] + H+ [extracellular space] <=> PAN [cytosol] + H+ [cytosol]

52. Dipeptide transport via ABC system (gly-glu)
   H2O [cytosol] + ATP [cytosol] + gly-glu-L [extracellular space] => ADP [cytosol] + Phosphate [cytosol] + H+ [cytosol] + gly-glu-L [cytosol]

53. nonpolar-amino-acid-transporting ATPase, EC 3.6.3.22
   H2O [cytosol] + ATP [cytosol] + L-Isoleucine [extracellular space] => ADP [cytosol] + Phosphate [cytosol] + H+ [cytosol] + L-Isoleucine [cytosol]

54. Pyridoxal transport
   Pyridoxal [extracellular space] <=> Pyridoxal [cytosol]

55. L-lactate reversible transport via proton symport
   H+ [extracellular space] + L-Lactate [extracellular space] <=> H+ [cytosol] + L-Lactate [cytosol]

56. L-proline transport in via proton symport
   L-Proline [extracellular space] + H+ [extracellular space] <=> L-Proline [cytosol] + H+ [cytosol]

57. phosphate-transporting ATPase, EC 3.6.3.27, 7.3.2.1
   H2O [cytosol] + ATP [cytosol] + Phosphate [extracellular space] => ADP [cytosol] + 2 Phosphate [cytosol] + H+ [cytosol]

58. L-glutamine reversible transport via proton symport
   L-Glutamine [extracellular space] + H+ [extracellular space] <=> L-Glutamine [cytosol] + H+ [cytosol]

59. Gly-Try ABC transporters, EC 3.A.1.5.-
   H2O [cytosol] + ATP [cytosol] + Gly-Tyr [extracellular space] => ADP [cytosol] + Phosphate [cytosol] + H+ [cytosol] + Gly-Tyr [cytosol]

60. oligopeptide-transporting ATPase, EC 3.6.3.23
   H2O [cytosol] + ATP [cytosol] + Ala-Leu [extracellular space] => ADP [cytosol] + Phosphate [cytosol] + H+ [cytosol] + Ala-Leu [cytosol]

61. Biotin ABC transporter
   H2O [cytosol] + ATP [cytosol] + BIOT [extracellular space] => ADP [cytosol] + Phosphate [cytosol] + H+ [cytosol] + BIOT [cytosol]

62. Biotin uptake
   H+ [extracellular space] + BIOT [extracellular space] <=> H+ [cytosol] + BIOT [cytosol]

63. Maltose-ABC transport, EC 3.6.3.18, 3.6.3.19
   H2O [cytosol] + ATP [cytosol] + Maltose [extracellular space] => ADP [cytosol] + Phosphate [cytosol] + H+ [cytosol] + Maltose [cytosol]

64. Urea-ABC transport
   H2O [cytosol] + ATP [cytosol] + Urea [extracellular space] => ADP [cytosol] + Phosphate [cytosol] + H+ [cytosol] + Urea [cytosol]

65. L-lysine transport out via proton antiport reversible
   H+ [extracellular space] + L-Lysine [cytosol] <=> L-Lysine [extracellular space] + H+ [cytosol]

66. Ammonia transport via diffusion
   NH3 [extracellular space] <=> NH3 [cytosol]

67. hydrogenase (ubiquinone-8: 2 protons) (periplasm), EC 1.18.99.1
   2 H+ [cytosol] + H2 [cytosol] + Ubiquinone-8 [cytosol] => 2 H+ [extracellular space] + Ubiquinol-8 [cytosol]

68. phosphonate-transporting ATPase, EC 7.3.2.2, 3.6.3.28
   H2O [cytosol] + ATP [cytosol] + Phosphonate [extracellular space] => ADP [cytosol] + Phosphate [cytosol] + H+ [cytosol] + Phosphonate [cytosol]

69. phosphate transport in/out via three Na+ symporter, EC 2.A.58.-.-
   Phosphate [extracellular space] + 3 Na+ [extracellular space] => Phosphate [cytosol] + 3 Na+ [cytosol]

70. calcium transport in/out via proton antiporter, EC 2.A.19.-.-
   Ca2+ [cytosol] + H+ [extracellular space] <=> Ca2+ [extracellular space] + H+ [cytosol]

71. Dipeptide transport via ABC system (met-ala), EC 3.A.1.5.-
   H2O [cytosol] + ATP [cytosol] + met-L-ala-L [extracellular space] => ADP [cytosol] + Phosphate [cytosol] + H+ [cytosol] + met-L-ala-L [cytosol]

72. TYRt6, EC 2.A.3.1.-
   H+ [extracellular space] + L-Tyrosine [extracellular space] <=> H+ [cytosol] + L-Tyrosine [cytosol]

73. L-tryptophan transport in via proton symport, EC 2.A.3.1.-
   H+ [extracellular space] + L-Tryptophan [extracellular space] <=> L-Tryptophan [cytosol] + H+ [cytosol]

74. D-alanyl-D-alanine (DalaDala) transport via ABC system (periplasm), EC 3.6.3.23
   H2O [cytosol] + ATP [cytosol] + Ala-Ala [extracellular space] => ADP [cytosol] + Phosphate [cytosol] + H+ [cytosol] + Ala-Ala [cytosol]

75. L-alanine transport in via proton symport
   H+ [extracellular space] + L-Alanine [extracellular space] <=> L-Alanine [cytosol] + H+ [cytosol]

76. folate transport via proton simport
   H+ [extracellular space] + Folate [extracellular space] <=> Folate [cytosol] + H+ [cytosol]

77. ARGt2
   L-Arginine [extracellular space] + H+ [extracellular space] <=> H+ [cytosol] + L-Arginine [cytosol]

78. Gly-Cys ABC transporters, EC 3.A.1.5.-
   H2O [cytosol] + ATP [cytosol] + Gly-Cys [extracellular space] => ADP [cytosol] + Phosphate [cytosol] + H+ [cytosol] + Gly-Cys [cytosol]

79. cobalt (Co+2) transport via diffusion (extracellular to periplasm)
   Co2+ [cytosol] <=> Co2+ [extracellular space]

80. sulfate transport in via proton symport, EC 2.A.53.-.-
   Sulfate [extracellular space] + H+ [extracellular space] <=> Sulfate [cytosol] + H+ [cytosol]

81. Dipeptide transport via ABC system (gly-asn), EC 3.A.1.5.-
   H2O [cytosol] + ATP [cytosol] + gly-asn-L [extracellular space] => ADP [cytosol] + Phosphate [cytosol] + H+ [cytosol] + gly-asn-L [cytosol]

82. ABC-type manganese permease complex, EC 3.6.3.35
   H2O [cytosol] + ATP [cytosol] + Mn2+ [extracellular space] => ADP [cytosol] + Phosphate [cytosol] + Mn2+ [cytosol] + H+ [cytosol]

83. R0008
   2 H2O [cytosol] + Mn2+ [cytosol] => O2 [cytosol] + 4 H+ [u0] + Mnred [cytosol]

84. cytochrome-c oxidase (H+/e- = 2), EC 1.9.3.1
   0.5 O2 [cytosol] + 6 H+ [cytosol] + 2 Cytochrome c2+ [cytosol] => H2O [cytosol] + 4 H+ [extracellular space] + 2 Cytochrome c3+ [cytosol] Closed in the default model.

85. Cadmium-translocating P-type ATPase, EC 3.6.3.46, 3.6.3.3
   H2O [cytosol] + ATP [cytosol] + Cd2+ [cytosol] => ADP [cytosol] + Phosphate [cytosol] + H+ [cytosol] + Cd2+ [extracellular space]

86. Nicotinate transport (Plasma membrane)
   Niacin [extracellular space] <=> Niacin [cytosol]

87. K(+)-importing ATPase, EC 3.6.3.12, 3.6.3.10
   H2O [cytosol] + ATP [cytosol] + K+ [extracellular space] => ADP [cytosol] + Phosphate [cytosol] + H+ [cytosol] + K+ [cytosol]

88. Inorganic phosphate transporter, EC 2.A.20.-.-
   Phosphate [cytosol] + H+ [cytosol] => Phosphate [extracellular space] + H+ [extracellular space]

89. Methanol diffusion
   Methanol [extracellular space] <=> Methanol [cytosol]

90. chloride (Cl-1) transport via diffusion (extracellular to periplasm)
   Cl- [cytosol] <=> Cl- [extracellular space]

91. putrescine transport via ABC system, EC 3.6.3.31
   H2O [cytosol] + ATP [cytosol] + Putrescine [extracellular space] => ADP [cytosol] + Phosphate [cytosol] + H+ [cytosol] + Putrescine [cytosol]

92. Dipeptide transport via ABC system (gly-pro-L), EC 3.A.1.5.-
   H2O [cytosol] + ATP [cytosol] + gly-pro-L [extracellular space] => ADP [cytosol] + Phosphate [cytosol] + H+ [cytosol] + gly-pro-L [cytosol]

93. S-adenosylmethionine permease SAM3
   S-Adenosyl-L-methionine [extracellular space] + H+ [extracellular space] <=> H+ [cytosol] + S-Adenosyl-L-methionine [cytosol]

94. NAD(P) transhydrogenase (periplasm), EC 1.6.1.1
   NADH [cytosol] + NADP [cytosol] + 2 H+ [extracellular space] => NAD [cytosol] + NADPH [cytosol] + 2 H+ [cytosol]

95. Potassium uptake, EC 1.A.1.-.-
   K+ [extracellular space] <=> K+ [cytosol]

96. NADH dehydrogenase (demethylmenaquinone-8 & 2.8 protons), EC 1.6.5.3
   NADH [cytosol] + 3.8 H+ [cytosol] + 2-Demethylmenaquinone 8 [cytosol] <=> NAD [cytosol] + 2.8 H+ [extracellular space] + 2-Demethylmenaquinol 8 [cytosol]

97. THRt2
   H+ [extracellular space] + L-Threonine [extracellular space] <=> H+ [cytosol] + L-Threonine [cytosol]

98. H2Ot5
   H2O [extracellular space] <=> H2O [cytosol]

99. sulfate-transporting ATPase, EC 3.6.3.25
   H2O [cytosol] + ATP [cytosol] + Sulfate [extracellular space] => ADP [cytosol] + Phosphate [cytosol] + Sulfate [cytosol] + H+ [cytosol]

100. L-asparagine transport in via proton symport
   L-Asparagine [extracellular space] + H+ [extracellular space] <=> L-Asparagine [cytosol] + H+ [cytosol]

101. SERt2, EC 2.A.42.-.-
   H+ [extracellular space] + L-Serine [extracellular space] <=> H+ [cytosol] + L-Serine [cytosol]

102. Fe(III)dicitrate-ABC transport, EC 3.6.3.34
   H2O [cytosol] + ATP [cytosol] + Fe(III)dicitrate [extracellular space] => ADP [cytosol] + Phosphate [cytosol] + H+ [cytosol] + Fe(III)dicitrate [cytosol]

103. NADH dehydrogenase (ubiquinone-8 & 3.5 protons), EC 1.6.5.3
   NADH [cytosol] + 4.5 H+ [cytosol] + Ubiquinone-8 [cytosol] => NAD [cytosol] + 3.5 H+ [extracellular space] + Ubiquinol-8 [cytosol]

104. Mercury (Hg+2) ABC transporter (periplasm)
   H2O [cytosol] + ATP [cytosol] + Hg2+ [cytosol] => ADP [cytosol] + Phosphate [cytosol] + H+ [cytosol] + Hg2+ [extracellular space]

105. Dipeptide transport via ABC system (ala-glu), EC 3.A.1.5.-
   H2O [cytosol] + ATP [cytosol] + ala-L-glu-L [extracellular space] => ADP [cytosol] + Phosphate [cytosol] + H+ [cytosol] + ala-L-glu-L [cytosol]

106. D-glucose transport via PEP:Pyr PTS
   Phosphoenolpyruvate [cytosol] + D-Glucose [extracellular space] => D-glucose-6-phosphate [cytosol] + Pyruvate [cytosol]

107. ATP phosphohydrolase (polar-amino-acid-importing), EC 3.6.3.21, 7.4.2.1
   H2O [cytosol] + ATP [cytosol] + L-Glutamine [extracellular space] => ADP [cytosol] + Phosphate [cytosol] + L-Glutamine [cytosol] + H+ [cytosol]

108. R0045
   hv550 [extracellular space] <=> hv550 [cytosol]

109. R0043
   hv700 [extracellular space] => hv700 [cytosol]

110. R0041
   hv680 [extracellular space] => hv680 [cytosol]

111. R0039
   hv620 [extracellular space] => hv620 [cytosol]

112. R0031
   4 Plcred [cytosol] + 8 H+ [cytosol] + O2 [cytosol] => 4 Plcoxd [cytosol] + 4 H+ [u0] + 2 H2O [cytosol]

113. R0047
   car [cytosol] => car [extracellular space]

114. ATP synthetase
   ADP [cytosol] + Phosphate [cytosol] + 4 H+ [u0] + H2O [cytosol] <=> ATP [cytosol] + 4 H+ [cytosol]

115. spermidine transport in via proton antiport
   H+ [extracellular space] + Spermidine [cytosol] <=> Spermidine [extracellular space] + H+ [cytosol]

116. spermidine transport via ABC system, EC 3.6.3.31
   H2O [cytosol] + ATP [cytosol] + Spermidine [extracellular space] => ADP [cytosol] + Phosphate [cytosol] + H+ [cytosol] + Spermidine [cytosol]

117. ZN2t4
   Zn2+ [cytosol] + H+ [extracellular space] + K+ [extracellular space] <=> Zn2+ [extracellular space] + H+ [cytosol] + K+ [cytosol]

118. zinc transport via ABC system, EC 3.A.1.15.-, 7.2.2.s
   H2O [cytosol] + ATP [cytosol] + Zn2+ [extracellular space] => ADP [cytosol] + Phosphate [cytosol] + Zn2+ [cytosol] + H+ [cytosol]

119. magnesium transport in/out via permease (no H+), EC 1.A.35.-.-
   Mg [cytosol] <=> Mg [extracellular space]

120. Mg2+-importing ATPase, EC 3.6.3.2
   H2O [cytosol] + ATP [cytosol] + Mg [extracellular space] => ADP [cytosol] + Phosphate [cytosol] + H+ [cytosol] + Mg [cytosol]

121. Copper-transporting ATPase, EC 3.6.3.4, 3.6.3.-
   H2O [cytosol] + ATP [cytosol] + Cu2+ [cytosol] => ADP [cytosol] + Phosphate [cytosol] + Cu2+ [extracellular space] + H+ [cytosol]

122. Copper transport via ABC system
   H2O [cytosol] + ATP [cytosol] + Cu2+ [extracellular space] => ADP [cytosol] + Phosphate [cytosol] + Cu2+ [cytosol] + H+ [cytosol]

123. R0037
   2 pqh2 [u0] + O2 [cytosol] => 2 pq [u0] + 2 H2O [cytosol]

124. R0035
   H+ [u0] + NADH [cytosol] + pq [u0] => NAD [u0] + pqh2 [u0]

125. R0032
   FADH2 [cytosol] + pq [u0] <=> FAD [cytosol] + pqh2 [u0]

126. R0016
   pqh2 [u0] + CytQooxd [cytosol] => pq [u0] + CytQored [cytosol]

127. R0034
   5 H+ [cytosol] + pq [u0] + CO2 [cytosol] + H2O [cytosol] + 2 Reducedferredoxin [cytosol] => 2 Oxidizedferredoxin [cytosol] + 4 H+ [u0] + pqh2 [u0] + H2CO3 [cytosol]

128. R0033
   6 H+ [cytosol] + pq [u0] + 2 Reducedferredoxin [cytosol] => 2 Oxidizedferredoxin [cytosol] + 4 H+ [u0] + pqh2 [u0]

129. R0019
   CytQired [cytosol] + 2 H+ [cytosol] + pq [u0] => CytQioxd [cytosol] + pqh2 [u0]

130. R0015
   QBred [cytosol] + 2 H+ [cytosol] + pq [u0] => QBoxd [cytosol] + pqh2 [u0]